MNXR137468: acotinase

Reaction: (2S,3R)-3-hydroxybutane-1,2,3-tricarboxylate = Methyl-isoaconitate + H2O
Not balanced or not checked.

The same reaction in each source database:
- ModelSEED rxn13424 (acotinase; ACN): H2O + Methyl-isoaconitate = Methylisocitrate
